nav3 (ZFIN:ZDB-GENE-021205-1)
GO-CAM causal activity model. Organism: Danio rerio.

Annotated activities:
- nav3 has actin binding [direct assay: PMID 21471154]
- nav3 acts causally upstream of or within pancreas development [mutant phenotype: PMID 21471154]
- nav3 acts causally upstream of or within liver morphogenesis [mutant phenotype: PMID 21471154]
Other statements:
- nav3 (located in Golgi apparatus) [direct assay: PMID 21471154]
- nav3 (located in filopodium) [direct assay: PMID 21471154]
- nav3 (located in lamellipodium) [direct assay: PMID 21471154]